Left side:
- a ganglioside Fuc-GM1 [α-L-Fuc-(1→2)-β-D-Gal-(1→3)-β-D-GlcNAc-(1→4)-[α-Neu5Ac-(2→3)]-β-D-Gal-(1→4)-β-D-Glc-Cer(1−)]: CHEBI:90189; formula C47H76N3O35R2, charge -1; SMILES *C(=O)N[C@@H](CO[C@@H]1O[C@H](CO)[C@@H](O[C@@H]2O[C@H](CO)[C@H](O[C@@H]3O[C@H](CO)[C@H](O)[C@H](O[C@@H]4O[C@H](CO)[C@H](O)[C@H](O)[C@H]4O[C@@H]4O[C@@H](C)[C@@H](O)[C@@H](O)[C@@H]4O)[C@H]3NC(C)=O)[C@H](O[C@]3(C(=O)[O-])C[C@H](O)[C@@H](NC(C)=O)[C@H]([C@H](O)[C@H](O)CO)O3)[C@H]2O)[C@H](O)[C@H]1O)[C@@H](*)O
- UDP-alpha-D-galactose [UDP-α-D-galactose(2−)]: CHEBI:66914; formula C15H22N2O17P2, charge -2; SMILES O=c1ccn([C@@H]2O[C@H](COP(=O)([O-])OP(=O)([O-])O[C@H]3O[C@H](CO)[C@H](O)[C@H](O)[C@H]3O)[C@@H](O)[C@H]2O)c(=O)[nH]1
Right side:
- a ganglioside Fuc(Gal)-GM1 [α-D-galactosyl-(1→3)-[α-L-fucosyl-(1→2)]-β-D-galactosyl-(1→3)-N-acetyl-β-D-galactosaminyl-(1→4)-[N-acetyl-α-neuraminosyl-(2→3)]-β-D-galactosyl-(1→4)-β-D-glucosyl-(1↔1')-ceramide(1−)]: CHEBI:142289; formula C53H86N3O40R2, charge -1; SMILES [1*][C@@H](O)[C@H](CO[C@@H]1O[C@H](CO)[C@@H](O[C@@H]2O[C@H](CO)[C@H](O[C@@H]3O[C@H](CO)[C@H](O)[C@H](O[C@@H]4O[C@H](CO)[C@H](O)[C@H](O[C@H]5O[C@H](CO)[C@H](O)[C@H](O)[C@H]5O)[C@H]4O[C@@H]4O[C@@H](C)[C@@H](O)[C@@H](O)[C@@H]4O)[C@H]3NC(C)=O)[C@H](O[C@]3(C(=O)[O-])C[C@H](O)[C@@H](NC(C)=O)[C@H]([C@H](O)[C@H](O)CO)O3)[C@H]2O)[C@H](O)[C@H]1O)NC([2*])=O
- UDP [UDP(3−)]: CHEBI:58223; formula C9H11N2O12P2, charge -3; SMILES O=c1ccn([C@@H]2O[C@H](COP(=O)([O-])OP(=O)([O-])[O-])[C@@H](O)[C@H]2O)c(=O)[nH]1
- H(+) [hydron]: CHEBI:15378; formula H, charge 1; SMILES [H+]
Reaction SMILES (left to right): *C(=O)N[C@@H](CO[C@@H]1O[C@H](CO)[C@@H](O[C@@H]2O[C@H](CO)[C@H](O[C@@H]3O[C@H](CO)[C@H](O)[C@H](O[C@@H]4O[C@H](CO)[C@H](O)[C@H](O)[C@H]4O[C@@H]4O[C@@H](C)[C@@H](O)[C@@H](O)[C@@H]4O)[C@H]3NC(C)=O)[C@H](O[C@]3(C(=O)[O-])C[C@H](O)[C@@H](NC(C)=O)[C@]([H])([C@H](O)[C@H](O)CO)O3)[C@H]2O)[C@H](O)[C@H]1O)[C@@H](*)O.O=C1C=CN([C@@H]2O[C@H](COP(=O)([O-])OP(=O)([O-])O[C@H]3O[C@H](CO)[C@H](O)[C@H](O)[C@H]3O)[C@@H](O)[C@H]2O)C(=O)N1>>[1*][C@@H](O)[C@H](CO[C@@H]1O[C@H](CO)[C@@H](O[C@@H]2O[C@H](CO)[C@H](O[C@@H]3O[C@H](CO)[C@H](O)[C@H](O[C@@H]4O[C@H](CO)[C@H](O)[C@H](O[C@H]5O[C@H](CO)[C@H](O)[C@H](O)[C@H]5O)[C@H]4O[C@@H]4O[C@@H](C)[C@@H](O)[C@@H](O)[C@@H]4O)[C@H]3NC(C)=O)[C@H](O[C@]3(C(=O)[O-])C[C@H](O)[C@@H](NC(C)=O)[C@]([H])([C@H](O)[C@H](O)CO)O3)[C@H]2O)[C@H](O)[C@H]1O)NC([2*])=O.O=C1C=CN([C@@H]2O[C@H](COP(=O)([O-])OP(=O)([O-])[O-])[C@@H](O)[C@H]2O)C(=O)N1.[H+]
Status: preliminary, chemically balanced.

These participants make up RHEA:79215: a ganglioside Fuc-GM1 + UDP-alpha-D-galactose = a ganglioside Fuc(Gal)-GM1 + UDP + H(+)
Comment: Both compounds have been experimentally shown but not their conversion. Based on the alpha-1,3 galactosyltransferase catalytic activity of enzymes such as A3GALT2 (U3KPV4) we infer this reaction takes place
General form of 1 reaction(s):
- a ganglioside Fuc-GM1 (d18:1(4E)) + UDP-alpha-D-galactose = a ganglioside Gal-(Fuc)-GM1 (d18:1(4E)) + UDP + H(+) (RHEA:79987)
